# hsa-miR-196a-5p

Organism: Homo sapiens
Source: miRTarBase
Content: experimentally tested microRNA to target interactions; genes are those of the organism named

Repressed targets with strong evidence (33):
- AJAP1 (adherens junctions associated protein 1): Luciferase reporter assay, qRT-PCR, Western blotting; PMID 33469841
- ANXA1 (annexin A1): qRT-PCR, Luciferase reporter assay, Western blot, Reporter assay;Other (site GATTACAGTGTAGCTACCTA); Luciferase reporter assay, qRT-PCR, Western blot; PMID 18663355, 25523631
- BACH1 (BTB domain and CNC homolog 1): Luciferase reporter assay, qRT-PCR, Western blot (site AAUACAAGUAACUACACUACCUC); PMID 20127796
- CDKN1A (cyclin dependent kinase inhibitor 1A): Immunoblot, Luciferase reporter assay (site ACUACCU); PMID 27880728
- CDKN1B (cyclin dependent kinase inhibitor 1B): Flow, Immunohistochemistry, Luciferase reporter assay, qRT-PCR, Western blot (site UAUUUGCUUCAUUGUACUACCUG, TATTTGCTTCTTTCATGATGGAG); Luciferase reporter assay, qRT-PCR, Western blot (site UAUUUGCUUCAUUGUACUACCUG); Luciferase reporter assay, Other, Flow, Immunohistochemistry, qRT-PCR, Western blot, PAR-CLIP; PMID 22343731, 24423924, 27880728
- COL24A1 (collagen type XXIV alpha 1 chain): Luciferase reporter assay, qRT-PCR, Western blotting; PMID 33469841
- ELOVL1 (ELOVL fatty acid elongase 1): Microarray, qRT-PCR, Western blot; PMID 26843114
- FOXO1 (forkhead box O1): Luciferase reporter assay, qRT-PCR, Western blot (site UAAACUUUUGUUUGUACUACCUG); Luciferase reporter assay, Western blot (site UAAACUUUUGUUUGUACUACCUG, UAAACUUUUGUUUGUAAGAACUG); Immunoblot, Luciferase reporter assay (site ACUACCU); Luciferase reporter assay, Western blotting, qRT-PCR, in vitro cullelar assays, in vivo gain/loss-of-function experiments (site UAAACUUUUGUUUGUACUACCUG//UAUUUGCUUCAUUGUACUACCUG); PMID 24423924, 27108614, 27880728, 35634243
- HAND1 (heart and neural crest derivatives expressed 1): Luciferase reporter assay, Western blotting, qRT-PCR (site GGGUUGUUGUCCUUUGAUGGAU); PMID 35466323
- HMGA1 (high mobility group AT-hook 1): Luciferase reporter assay, qRT-PCR, Western blot; PMID 22139073
- HMGA2 (high mobility group AT-hook 2): Luciferase reporter assay, qRT-PCR, Western blot; PMID 22139073
- HMOX1 (heme oxygenase 1): Luciferase reporter assay, qRT-PCR, Western blot; PMID 20127796
- HOXA10 (homeobox A10): Western blot; PMID 27890373
- HOXA5 (homeobox A5): Luciferase reporter assay, qRT-PCR, Western blot (site AUAUUUUUAUUCAAACUACCUA); PMID 22876840
- HOXA7 (homeobox A7): Western blot; Luciferase reporter assay; Western blot, Luciferase reporter assay, Other, Sequencing, CLASH; PMID 19418581, 15105502, 20029422
- HOXB7 (homeobox B7): Immunofluorescence, Luciferase reporter assay, qRT-PCR, Western blot (site AACACUGAAAAAAUACUACCUA, AACACUGAAAAA); PMID 20480203
- HOXB8 (homeobox B8): Western blot; Luciferase reporter assay (site UCCCAACAACAUGAAACUGCCUAU); Luciferase reporter assay (site CCCAACAACATGAAACTGCCTA); Luciferase reporter assay, Northern blot, Western blot (site CCAACAACAUGAAACUGCCUA); EMSA, Immunoprecipitaion, Luciferase reporter assay, qRT-PCR (site CCCAACAACAUGAAACUGCCU); Western blot, Luciferase reporter assay, Northern blot, Other, CLASH, EMSA, Immunoprecipitaion, qRT-PCR; PMID 19418581, 18493311, 15105502, 17150553, 24727796, 20029422
- HOXC8 (homeobox C8): Luciferase reporter assay, qRT-PCR, Western blot, Reporter assay;Other (site CCCAACAACTGAGACTGCCTA, ACCGAAAGTTTAGCCCGCTTA); Luciferase reporter assay, qRT-PCR, Reporter assay;Western blot;qRT-PCR (site ACTCACAACTCTAACTACCTG, ACTCACAACTCTAtCTAgaTG); Western blot; Immunohistochemistry, Luciferase reporter assay, qRT-PCR; Luciferase reporter assay (site ACUAAGAAAACCCAACAACUGAGACUGCCUAGCCCGCCGGU); qRT-PCR, Western blot (site CCCAACAACTGAGACTGCCTA); Luciferase reporter assay, qRT-PCR, Western blot, Immunohistochemistry, Other, Sequencing, Reporter assay;Other, Reporter assay;Western blot;qRT-PCR, CLASH, PAR-CLIP; PMID 19063684, 21077158, 19418581, 20736365, 15105502, 22545021, 20029422
- HOXD8 (homeobox D8): Western blot; Luciferase reporter assay (site UAGUGAUUUGCCUCAACAACGUAAACUUCCUAAUGAUUAGCA); Western blot, Luciferase reporter assay, Other; PMID 19418581, 15105502, 20029422
- KRT5 (keratin 5): Luciferase reporter assay, qRT-PCR (site CCTGCTGCAAGTCACTGCCT); Luciferase reporter assay, qRT-PCR, Other; PMID 19342367, 20026422
- LSP1 (lymphocyte specific protein 1): Luciferase reporter assay (site AAGUUGCUUCCUGUUGCC); PMID 24681820
- MAMDC2 (MAM domain containing 2): Luciferase reporter assay, Microarray, qRT-PCR; PMID 25860510
- NARS1 (asparaginyl-tRNA synthetase 1): Luciferase reporter assay, qRT-PCR, Western blotting; PMID 33469841
- NFKBIA (NFKB inhibitor alpha): Luciferase reporter assay, qRT-PCR, Western blot (site GUGGGGUGAAAAGUUACUACCU, GUGGGGUGAAAAGUUACUACCUC); Luciferase reporter assay (site CCCCCTTTTCTGTGGC); PMID 24504166, 35655924
- NRP2 (neuropilin 2): Luciferase reporter assay (site GAACAACGG); PMID 24681820
- NTN4 (netrin 4): Immunofluorescence, qRT-PCR, Western blot; PMID 24120501
- RASSF4 (Ras association domain family member 4): Luciferase reporter assay, Western blotting, Immunohistochemistry (IHC), qRT-PCR, Flow cytometry (site CGAGUGCCUGUGUGUCUACCUC); PMID 33889514
- RDX (radixin): Immunohistochemistry, Luciferase reporter assay, qRT-PCR, Western blot (site GGAGGGGACAACAAUACUACCUC, GGAGGGGACAACAAUAAGCTTGA); PMID 24933454
- S100A9 (S100 calcium binding protein A9): Luciferase reporter assay, qRT-PCR (site CCTGTTATGTCAAACTGTCT); Luciferase reporter assay, qRT-PCR, Other; PMID 19342367, 20026422
- SPRR2C (small proline rich protein 2C (pseudogene)): Luciferase reporter assay, qRT-PCR (site AGCAGCCAGATCACTGCCTA); Luciferase reporter assay, qRT-PCR, Other; PMID 19342367, 20026422
- TGFBR2 (transforming growth factor beta receptor 2): Immunohistochemistry, In situ hybridization, Luciferase reporter assay, qRT-PCR, Western blot; PMID 26940097
- TYMS (thymidylate synthetase): Luciferase reporter assay (site ACAACGG, GUCCGUCAAAGA-ACAACGG); PMID 24681820
- ZNRD2 (zinc ribbon domain containing 2): Luciferase reporter assay, qRT-PCR, Western blot; PMID 27678369

Weak evidence from CLASH, PMID 23622248 (133):
ACTB, AHSA1, ANXA7, APP, ATG16L1, ATG9A, ATP1A1, ATP6V1B2, BCORL1, BCS1L, BRMS1L, BUB1, CANX, CASP3, CCND1, CCNE2, CKAP2L, CNOT11, DNTTIP2, DYRK2, ECHDC1, EEF2, EIF2B4, EIF2S3, ENAH,
ETV3, EWSR1, FKTN, FLNA, FRS2, FXR2, GID8, GLTP, GLUL, GMFB, GOT2, GRIK4, GSTK1, H2BC3, H4C15, HAUS6, HUWE1, IFNGR1, IPO5, KCTD1, KIF18B, KLHL7, KMT2C, LRP2, LRRC41,
LSM14A, LSM3, LYRM2, MAP4, MED12, MED13, MPP2, MRPL35, MSL3, MT-ATP6, MT-CO3, MT-ND4, MT-ND4L, MT-ND5, MTRF1L, MYCBP2, NAP1L4, NDFIP1, NKX6-1, NOTCH2, NR2F6, NRBP1, NRDE2, NRXN1, OAT,
OGFRL1, PALLD, PATL1, PDE6D, PGAM1, POTEG, PROSER1, PROSER3, PRPF8, PSMC3, PSMD8, RAB21, RALGPS2, RANBP9, RASSF7, RBMX, RDH11, REEP2, RFC2, RPS2, RUFY2, SAP18, SAR1B, SBF1, SBNO1,
SCN11A, SH3GL3, SKI, SLC25A17, SLC6A8, SNRPD1, SPEN, SRP9, SYVN1, TAB2, TAF15, TMX2, TP53RK, TRA2B, TRAP1, TRAPPC9, TSKU, TUBA1B, TUBB, TUT4, U2AF2, UBE2C, UBE2Z, UQCRC2, USP19,
VCL, VCP, VDAC2, VDAC3, ZFP64, ZNF398, ZNF529, ZNF581

Weak evidence from HITS-CLIP, PMID 23313552 (2):
- CTPS1 (CTP synthase 1)
- SARAF (store-operated calcium entry associated regulatory factor)

Weak evidence from HITS-CLIP, PMID 23824327 (2):
- FMO4 (flavin containing dimethylaniline monoxygenase 4)
- GNL1 (G protein nucleolar 1)

Weak evidence from PAR-CLIP, PMID 20371350 (3):
- EXOC8 (exocyst complex component 8)
- SLC35G1 (solute carrier family 35 member G1)
- ZSWIM1 (zinc finger SWIM-type containing 1)

Weak evidence from PAR-CLIP, PMID 21572407 (26):
ABHD2, ACVR2B, BRAP, CALM1, CDV3, FAM135A, H2BC5, HOXA9, HSPA4L, KCNJ2, LCOR, LRIG3, MAPK1, MBD4, MED10, MMS22L, NXPE3, PLEKHA3, RCC2, SALL3, SLC35E2B, SLC9A7, SUOX, TGFBR3, YIPF6,
ZNF850

Weak evidence from PAR-CLIP, PMID 22012620 (1):
- SLC7A7 (solute carrier family 7 member 7)

Weak evidence from PAR-CLIP, PMID 22100165 (3):
ARMH4, FMNL3, KIF27

Weak evidence from PAR-CLIP, PMID 23446348 (5):
NUP155 NAP1L1 E2F7 ZCCHC3 YOD1

Weak evidence from PAR-CLIP, PMID 23592263 (16):
- MAP3K2 (mitogen-activated protein kinase kinase kinase 2)
- ATP6V1F (ATPase H+ transporting V1 subunit F)
- RTL8A (retrotransposon Gag like 8A)
- SP100 (SP100 nuclear body protein)
- CALM3 (calmodulin 3)
- RGL2 (ral guanine nucleotide dissociation stimulator like 2)
- ZNF609 (zinc finger protein 609)
- DCTN4 (dynactin subunit 4)
- MTUS1 (microtubule associated scaffold protein 1)
- TSPAN3 (tetraspanin 3)
- PPP1R15B (protein phosphatase 1 regulatory subunit 15B)
- KLHDC8B (kelch domain containing 8B)
- FYRD1 (FYRN and FYRC domains INO80 complex interactor 1)
- ARID5B (AT-rich interaction domain 5B)
- GRPEL2 (GrpE like 2, mitochondrial)
- KCTD21 (potassium channel tetramerization domain containing 21)

Weak evidence from PAR-CLIP, PMID 24398324 (5):
GATA6, SMCR8, ACER2, RAB11FIP4, SPTSSA

Weak evidence from PAR-CLIP, PMID 26701625 (3):
- POTEM (POTE ankyrin domain family member M)
- MARS2 (methionyl-tRNA synthetase 2, mitochondrial)
- NR6A1 (nuclear receptor subfamily 6 group A member 1)

Weak evidence from Sequencing, PAR-CLIP, PMID 20371350 (8):
- IGF2BP3 (insulin like growth factor 2 mRNA binding protein 3)
- RTL8C (retrotransposon Gag like 8C)
- VCF1 (VCP nuclear cofactor family member 1)
- IGDCC4 (immunoglobulin superfamily DCC subclass member 4)
- DFFA (DNA fragmentation factor subunit alpha)
- TRPC3 (transient receptor potential cation channel subfamily C member 3)
- MIEF1 (mitochondrial elongation factor 1)
- SRRT (serrate, RNA effector molecule)

Weak evidence from Sequencing, PMID 20371350 (65):
- CPD (carboxypeptidase D)
- KATNAL1 (katanin catalytic subunit A1 like 1)
- ABT1 (activator of basal transcription 1)
- SYT9 (synaptotagmin 9)
- ZBTB24 (zinc finger and BTB domain containing 24)
- NKAPD1 (NKAP domain containing 1)
- BIN3 (bridging integrator 3)
- ZNF763 (zinc finger protein 763)
- IGF1R (insulin like growth factor 1 receptor)
- RFX5 (regulatory factor X5)
- SMARCAD1 (SNF2 related chromatin remodeling ATPase with DExD box 1)
- SMC3 (structural maintenance of chromosomes 3)
- ZBTB6 (zinc finger and BTB domain containing 6)
- BCL11A (BCL11 transcription factor A)
- SLC30A6 (solute carrier family 30 member 6)
- RAD9A (RAD9 checkpoint clamp component A)
- RAB31 (RAB31, member RAS oncogene family)
- PHC3 (polyhomeotic homolog 3)
- CARNMT1 (carnosine N-methyltransferase 1)
- CEP120 (centrosomal protein 120)
- ARHGAP28 (Rho GTPase activating protein 28)
- CCND2 (cyclin D2)
- CCDC47 (coiled-coil domain containing 47)
- SPRYD4 (SPRY domain containing 4)
- EPHA7 (EPH receptor A7)
- IGF2BP1 (insulin like growth factor 2 mRNA binding protein 1)
- KPNA5 (karyopherin subunit alpha 5)
- TSPAN12 (tetraspanin 12)
- FERRY3 (FERRY endosomal RAB5 effector complex subunit 3)
- RAB29 (RAB29, member RAS oncogene family)
- STK40 (serine/threonine kinase 40)
- USP24 (ubiquitin specific peptidase 24)
- LBR (lamin B receptor)
- TMEM135 (transmembrane protein 135)
- ZNF354B (zinc finger protein 354B)
- POLR2D (RNA polymerase II subunit D)
- RDH10 (retinol dehydrogenase 10)
- CEMIP2 (cell migration inducing hyaluronidase 2)
- NHLRC3 (NHL repeat containing 3)
- ESPL1 (extra spindle pole bodies like 1, separase)
- SPATA2 (spermatogenesis associated 2)
- SLC10A7 (solute carrier family 10 member 7)
- SLC20A1 (solute carrier family 20 member 1)
- RPUSD2 (RNA pseudouridine synthase domain containing 2)
- UTP25 (UTP25 small subunit processome component)
- PEX13 (peroxisomal biogenesis factor 13)
- NEMP1 (nuclear envelope integral membrane protein 1)
- PNP (purine nucleoside phosphorylase)
- LGR4 (leucine rich repeat containing G protein-coupled receptor 4)
- COPS3 (COP9 signalosome subunit 3)
- GGA3 (golgi associated, gamma adaptin ear containing, ARF binding protein 3)
- PDCD4 (programmed cell death 4)
- NUP50 (nucleoporin 50)
- PRUNE2 (prune homolog 2 with BCH domain)
- ITGAV (integrin subunit alpha V)
- TIMM23 (translocase of inner mitochondrial membrane 23)
- CPEB3 (cytoplasmic polyadenylation element binding protein 3)
- LIN28B (lin-28 RNA binding posttranscriptional regulator B)
- MAP3K21 (mitogen-activated protein kinase kinase kinase 21)
- TMEM161B (transmembrane protein 161B)
- NR4A1 (nuclear receptor subfamily 4 group A member 1)
- CCNT2 (cyclin T2)
- GLMN (glomulin)
- PCGF3 (polycomb group ring finger 3)
- FOXJ3 (forkhead box J3)

Weak evidence from TRAP, PMID 24510096 (1):
- MYC (MYC proto-oncogene, bHLH transcription factor)

Weak evidence from qRT-PCR, PMID 21077158 (1):
LLGL1
